Reaction: 2 ATP + Benzoyl-CoA + Reduced acceptor <-> 2 ADP + 2 Phosphate + Acceptor + S-1,5-Cyclohexadiene-1-carboxylate coenzymeA (SABIO-RK)
MetaNetX Reaction: MNXR151512

Thauera aromatica: benzoyl-CoA reductase (EC 1.3.7.8), bcrA (O87876), bcrB (O87875), bcrC (O87874), bcrD (O87877). Source: Benzoyl-coenzyme A reductase (dearomatizing), a key enzyme of anaerobic aromatic metabolism. ATP dependence of the reaction, purification and some properties of the enzyme from Thauera aromatica strain K172 (PMID 8575453).
  - Benzoyl-CoA + ATP + Reduced acceptor => Phosphate + ADP + S-1,5-Cyclohexadiene-1-carboxylate coenzymeA + Acceptor; rate law Michaelis-Menten; pH 7.3, 37 °C; concentration(ATP) 0.005 M, concentration(Reduced acceptor) 0.0005 M, kcat 1.6 s^-1, concentration(Benzoyl-CoA) 0 to 0.0005 M, Km(Benzoyl-CoA) 1.5e-05 M
  - Benzoyl-CoA + ATP + Reduced acceptor => ADP + S-1,5-Cyclohexadiene-1-carboxylate coenzymeA + Acceptor + Phosphate; rate law Michaelis-Menten; pH 7.3, 37 °C; concentration(Reduced acceptor) 0.0005 M, kcat 1.6 s^-1, concentration(ATP) 0 to 0.005 M, Km(ATP) 0.0006 M, concentration(Benzoyl-CoA) 0.0005 M
  - Benzoyl-CoA + Reduced acceptor + ATP => ADP + Phosphate + S-1,5-Cyclohexadiene-1-carboxylate coenzymeA + Acceptor; rate law Michaelis-Menten; pH 7.3, 37 °C; concentration(Benzoyl-CoA) 0.0005 M, kcat 1.6 s^-1, Km(Reduced acceptor) 0 to 0.0001 M, concentration(ATP) 0.005 M, concentration(Reduced acceptor) 0 to 0.0005 M